Operon: ybhI
Organism: Escherichia coli K-12 MG1655
Source: RegulonDB 14.5
Location: 801887-803320, forward strand
Promoter sequences: the transcription start is the capital letter

Genes in order:
1. ybhI (b0770): putative tricarboxylate transporter

Transcription units:
- ybhI; repressed by Nac. Weak evidence.
